trpI regulon
Pseudomonas aeruginosa PAO1, Abasy Atlas

Regulator gene: PA0037, HTH-type transcriptional regulator TrpI

Activated targets (2):
- trpB (PA0036), tryptophan synthase subunit beta: strong evidence
- trpA (PA0035), tryptophan synthase subunit alpha: strong evidence
